Organism: Calcarisporium arbuscula NRRL 3705
Core enzymes: HR-PKS

Genes, in cluster order
- cpnA (Calarb__000221; Calarb_:cds.g221.t1; 2588 aa, -): polyketide synthase CpnA
- cpnB (Calarb__000222; Calarb_:cds.g222.t1; 435 aa, +): methyltransferase CpnB
- cpnC (Calarb__000223; Calarb_:cds.g223.t1; 532 aa, -): cytochrome P450 monooxygenase CpnC

References: PMID 37924510, doi:10.1021/acs.jnatprod.3c00685

The cluster makes calcapyrone A (FunBGCs FBGC00680).